Organism: Homo sapiens

Regulation collected from pathway and interaction resources:
- MAP2K4 (Dual specificity mitogen-activated protein kinase kinase 4) activates [this gene product] [ACSN, Cui2007, ELM, HINT, HPRD, HPRD-phos, InnateDB, IntAct, KEGG, KEGG-MEDICUS, NCI-PID, PhosphoNetworks, PhosphoPoint, PhosphoSite, SIGNOR, SPIKE, SignaLink3, Wang, dbPTM, iPTMnet, phosphoELM; PMID 11274345, 12624093, 12738796, 18855897, 21614932, 12788955, 23047924, 26370088, 11279118, 11707464, 12391307, 16533805, 32707033, 35271311, 9162092, 9808624, 16153436, 18669648, 11062067, 9661668, 10713157, 13130464, 15998799, 15755722, 15911620, 17192257, 7839144, 9312068, 95141073, 23416355, 10385525, 10499589, 10521444, 10748139, 10791986, 10958661, 10962008, 11099046, 11389443, 11489946, 11847100, 12133933, 12354380, 12709432, 12917261, 14523011, 15068801, 16076903, 16282370, 16440308, 17143273, 7600581, 7600582, 7652575, 7992057, 8702918, 8805275, 8910292, 9108083, 9305638, 9448004, 9487126, 9724739, 9733714, 9860979, 9891069, 15302099, 17145710, 11242034, 18988627, 21071413, 23331499, 9207092, 18083107, 19369195, 19534553, 19690332]
- MAP3K5 (Mitogen-activated protein kinase kinase kinase 5) activates [this gene product] [ACSN, Cui2007, HPRD, KEGG, KEGG-MEDICUS, PhosphoSite, Wang, iPTMnet, phosphoELM; PMID 16648474, 10521505, 12194869, 12221076, 12456653, 12758252, 15020250, 15242986, 15247305, 15944157, 16632641, 16760468, 16845370, 16928747, 17210579, 17634293, 18029441, 18570871, 18818208, 19029119, 19667122, 19749799, 19783996, 20156337, 20348951, 20452983, 20871632, 20921231, 21040800, 21212517, 21697492, 21726807, 21785467, 21856198, 21931634, 23608534, 25310587, 25619840, 25702873, 25915038, 26147002, 26375285, 26853469, 26964622, 27203743, 28881794, 31575661, 33573023, 34034759, 34048499, 34704121, 7839144]
- MAP2K7 (Dual specificity mitogen-activated protein kinase kinase 7) activates [this gene product] [ACSN, BEL-Large-Corpus, CA1, Cui2007, HINT, HPRD, HPRD-phos, InnateDB, KEGG, KEGG-MEDICUS, Kinexus, Lit-BM-17, NCI-PID, NetPath, PhosphoNetworks, PhosphoPoint, PhosphoSite, REACH, RLIMS-P, SIGNOR, SPIKE, SignaLink3, Wang, dbPTM, iPTMnet, phosphoELM; PMID 11274345, 12624093, 12738796, 18855897, 21614932, 9733513, 12821118, 16533805, 24975362, 25284480, 25737554, 26364603, 28753655, 9207092, 11062067, 18669648, 18691976, 10713157, 12758252, 15755722, 15911620, 16153436, 17192257, 7839144, 9312068, 95141073, 13130464, 25241761, 10506143, 11389443, 11489946, 11847100, 14523011, 15212693, 16076903, 18362184, 9362518, 15725726, 17145710, 11242024, 21071413, 23331499, 19369195, 19690332]
- MAPK8IP1 (C-Jun-amino-terminal kinase-interacting protein 1) inhibits (majority of sources) or activates [this gene product] [BioGRID, CA1, CancerCellMap, Cui2007, ELM, HINT, HPRD, InnateDB, IntAct, SIGNOR, SPIKE, SignaLink3, Wang; PMID 11700324, 10490659, 9235893, 15141161, 16527482, 16759099, 16840345, 16854050, 18286207, 23020677, 23352510, 23664880, 24900545, 29126898, 33961781, 12756254, 9733513, 15998799, 18486448, 9922370, 15314024, 9933567, 23331499]
- ATF2 (Cyclic AMP-dependent transcription factor ATF-2) activates [this gene product] [BioGRID, ELM, HINT, HPRD, InnateDB, Lit-BM-17, SPIKE, Wang; PMID 9405416, 26538579, 11279118, 11865055, 12804775, 12874243, 12958075, 15550563, 16533805, 17875713, 21444723, 33188182, 7535770, 8654373, 9162092, 9207092, 9399639, 7737129, 7737130, 11566021, 17145710]
- MAPK8IP3 (C-Jun-amino-terminal kinase-interacting protein 3) activates [this gene product] [Adhesome, ELM, HINT, HPRD, KEGG, SIGNOR, SignaLink3, Wang; PMID 10490659, 10523642, 10592173, 10629060, 11024282, 11749722, 12189133, 23047924, 26538579, 16141199, 15767678, 23331499]
- STAT3 (Signal transducer and activator of transcription 3) activates [this gene product] [Adhesome, BioGRID, HINT, HPRD, InnateDB; PMID 10521505, 15979846, 12562765, 10446219, 11350938, 12576423, 12763138, 14551213, 9343414, 9872331]
- DUSP8 (Dual specificity protein phosphatase 8) activates (majority of sources) or inhibits [this gene product] [DEPOD, HINT, IntAct, Lit-BM-17, SignaLink3, Wang; PMID 10915787, 8910287, 27880917, 33961781, 21900206, 26186194, 21071413, 23331499, 9922370]
- MAP3K1 (Mitogen-activated protein kinase kinase kinase 1) activates [this gene product] [CA1, Cui2007, ELM, HINT, KEGG, Lit-BM-17, Macrophage, NCI-PID, Wang; PMID 9405400, 26538579, 14500727, 21152872, 12228228, 15299005, 25241761, 10465784, 15757900]
- DUSP10 (Dual specificity protein phosphatase 10) activates (majority of sources) or inhibits [this gene product] [CA1, Cui2007, DEPOD, ELM, HINT, HPRD, HuRI, InnateDB, KEGG, SIGNOR, SignaLink3, Wang; PMID 11790549, 10391943, 10597297, 26538579, 16166642, 11283254, 23331499]
- IRS1 (Insulin receptor substrate 1) activates or inhibits [this gene product] [Adhesome, ELM, HINT, HPRD, Lit-BM-17; PMID 10592173, 10722755, 11606564, 16055440, 26538579, 12351658, 12417588]
- RAC1 (Ras-related C3 botulinum toxin substrate 1) activates [this gene product] [Adhesome, KEGG, KEGG-MEDICUS, NCI-PID, SIGNOR, Wang; PMID 10592173, 18423204, 10930450, 12213839, 18426980, 17251915, 22252525]
- RET (Proto-oncogene tyrosine-protein kinase receptor Ret) activates [this gene product] [HPRD, HPRD-phos, PhosphoPoint, PhosphoSite, Wang, iPTMnet, phosphoELM; PMID 16153436, 18669648, 11062067, 15755722, 15911620, 9312068, 95141073]
- CRK (Adapter molecule crk) activates [this gene product] [Adhesome, HINT, HPRD, KEGG, Lit-BM-17, NetPath, SPIKE, SignaLink3, Wang; PMID 10592173, 11432831, 16982329, 25241761, 16713569, 23331499]
- DUSP1 (Dual specificity protein phosphatase 1) activates (majority of sources) or inhibits [this gene product] [CA1, Cui2007, DEPOD, HPRD, InnateDB, KEGG, Lit-BM-17, Macrophage, SIGNOR, SignaLink3, Wang; PMID 8626452, 9202001, 11278799, 18813292, 9020184, 23331499]
- MAP3K7 (Mitogen-activated protein kinase kinase kinase 7) activates [this gene product] [Cui2007, HINT, HPRD, InnateDB, KEGG, Macrophage, SPIKE, Wang; PMID 11865055, 17709393, 15692051, 17186025, 17947236, 17965022]
- WDR62 (WD repeat-containing protein 62) activates [this gene product] [HINT, InnateDB, Lit-BM-17, SIGNOR; PMID 19910486, 32707033, 33961781, 35271311, 26186194, 30566428]
- CDC42 (Cell division control protein 42 homolog) activates [this gene product] [KEGG, Lit-BM-17, NCI-PID, Wang; PMID 25241761, 25284480, 10930450, 12213839, 18426980]
- DUSP22 (Dual specificity protein phosphatase 22) activates [this gene product] [DEPOD, HPRD, SignaLink3; PMID 11346645, 12204117, 12138158, 11733513, 23331499]
- DUSP4 (Dual specificity protein phosphatase 4) activates (majority of sources) or inhibits [this gene product] [Cui2007, HINT, HPRD, SIGNOR, SignaLink3, Wang; PMID 11387337, 16038800, 9020184, 18988627, 23331499]
- RIPK2 (Receptor-interacting serine/threonine-protein kinase 2) activates [this gene product] [ELM, Macrophage, Wang; PMID 26538579, 15692051, 17186025, 17947236, 17965022]
- DUSP16 (Dual specificity protein phosphatase 16) inhibits [this gene product] [HINT, HPRD, HuRI, InnateDB, Wang; PMID 26988444, 33961781, 11489891, 11359773]
- HRAS (GTPase HRas) activates [this gene product] [Adhesome, DIP, HPRD, KEGG, SPIKE, Wang; PMID 11525649, 16810318, 8137421, 16713569]
- MAPK9 (Mitogen-activated protein kinase 9) acts on [this gene product] [HINT, IntAct, NetworKIN; PMID 25284480, 33961781, 35271311, 17570479]
- NOD1 (Nucleotide-binding oligomerization domain-containing protein 1) activates [this gene product] [Macrophage; PMID 11463746, 17186025, 17947236, 17965022]
- NOD2 (Nucleotide-binding oligomerization domain-containing protein 2) activates [this gene product] [Macrophage; PMID 15692051, 17187069, 17947236, 17965022]
- PRKCZ (Protein kinase C zeta type) activates [this gene product] [NCI-PID, Wang; PMID 10962008, 17646398, 18667433, 8702918]
- TRAF6 (TNF receptor-associated factor 6) activates [this gene product] [HPRD, KEGG, Macrophage, Wang; PMID 10346818, 15692051, 17947236, 17965022]
- CRKL (Crk-like protein) activates [this gene product] [Adhesome, Wang; PMID 10592173, 16982329, 9710592]
- DUSP3 (Dual specificity protein phosphatase 3) activates (majority of sources) or inhibits [this gene product] [Cui2007, DEPOD, KEGG, SignaLink3, Wang; PMID 11971192, 12204117, 23331499]
- ELP1 (Elongator complex protein 1) activates [this gene product] [HPRD, InnateDB, SPIKE, SignaLink3; PMID 12058026, 16713569, 23331499]
- MAP3K4 (Mitogen-activated protein kinase kinase kinase 4) acts on [this gene product] [HINT, Kinexus; PMID 21152872, 26496610, 12758252]
- MAPK8IP2 (C-Jun-amino-terminal kinase-interacting protein 2) activates [this gene product] [HPRD, KEGG, SIGNOR, SignaLink3, Wang; PMID 10490659, 10756100, 23331499]
- NR3C1 (Glucocorticoid receptor) inhibits [this gene product] [HPRD, NCI-PID, Wang; PMID 12351702, 9199329, 10974006]
- PIK3R1 (Phosphatidylinositol 3-kinase regulatory subunit alpha) activates [this gene product] [HINT, HPRD, IntAct, Wang; PMID 16982329, 25284480, 7642542]
- RHOA (Transforming protein RhoA) activates [this gene product] [Adhesome, Cui2007, KEGG, Lit-BM-17, SIGNOR, Wang; PMID 15659383, 25241761, 8824197]
- SH3RF1 (E3 ubiquitin-protein ligase SH3RF1) activates [this gene product] [SIGNOR, SignaLink3; PMID 9482736, 12514131, 23331499]
- APP (Amyloid-beta precursor protein) activates [this gene product] [HINT, InnateDB, Wang; PMID 12917434, 21832049]
- DUSP19 (Dual specificity protein phosphatase 19) activates (majority of sources) or inhibits [this gene product] [SIGNOR, SignaLink3; PMID 11959861, 23331499]
- ERN1 (Serine/threonine-protein kinase/endoribonuclease IRE1) activates [this gene product] [REACH, SPIKE; PMID 27009865, 18471544]
- MAP2K6 (Dual specificity mitogen-activated protein kinase kinase 6) activates [this gene product] [Cui2007, KEGG-MEDICUS, Macrophage, NCI-PID, Wang; PMID 11460167, 10882101]
- MAPKAPK2 (MAP kinase-activated protein kinase 2) acts on [this gene product] [ACSN; PMID 10978313, 11274345]
- MAPKAPK5 (MAP kinase-activated protein kinase 5) activates [this gene product] [ACSN, Wang; PMID 10978313, 11274345]
- PPP2CA (Serine/threonine-protein phosphatase 2A catalytic subunit alpha isoform) acts on [this gene product] [Adhesome, DEPOD; PMID 21958460, 10322434]
- PRKCB (Protein kinase C beta type) activates [this gene product] [NCI-PID, Wang; PMID 12917261, 9891069]
- PRKCD (Protein kinase C delta type) activates [this gene product] [KEGG, Kinexus, SIGNOR, iPTMnet; PMID 16483929, 17183360]
- PRKDC (DNA-dependent protein kinase catalytic subunit) activates [this gene product] [HPRD, PhosphoPoint, SPIKE; PMID 11749722, 16319174]
- AKT2 (RAC-beta serine/threonine-protein kinase) inhibits [this gene product] [InnateDB, Wang; PMID 12697749]
- BCAR1 (Breast cancer anti-estrogen resistance protein 1) activates [this gene product] [Adhesome, Wang; PMID 11432831]
- BTK (Tyrosine-protein kinase BTK) activates [this gene product] [NCI-PID, Wang; PMID 9108083]
- CARD9 (Caspase recruitment domain-containing protein 9) activates [this gene product] [Macrophage; PMID 17187069]
- DUSP18 (Dual specificity protein phosphatase 18) acts on [this gene product] [DEPOD; PMID 16720344]
- DUSP6 (Dual specificity protein phosphatase 6) inhibits [this gene product] [SIGNOR, Wang; PMID 24861519]
- DUSP7 (Dual specificity protein phosphatase 7) inhibits [this gene product] [HPRD, Wang; PMID 9788880]
- DUSP9 (Dual specificity protein phosphatase 9) inhibits [this gene product] [DEPOD, Wang; PMID 18296638]
- EEF2K (Eukaryotic elongation factor 2 kinase) acts on [this gene product] [HPRD, PhosphoPoint; PMID 12171600]
- ERCC6 (Chimeric ERCC6-PGBD3 protein) activates [this gene product] [SPIKE; PMID 16319174]
- ERCC6 (DNA excision repair protein ERCC-6) activates [this gene product] [SPIKE; PMID 16319174]
- GRIPAP1 (GRIP1-associated protein 1) activates [this gene product] [SIGNOR; PMID 17761173]
- HGF (Hepatocyte growth factor) activates [this gene product] [BEL-Large-Corpus, Wang; PMID 17667909]
- HSPA2 (Heat shock-related 70 kDa protein 2) inhibits [this gene product] [Adhesome, Wang; PMID 10592173]
- HSPB2 (Heat shock protein beta-2) inhibits [this gene product] [SPIKE; PMID 18266962]
- IL1R1 (Interleukin-1 receptor type 1) activates [this gene product] [SIGNOR; PMID 9625767]
- MAPK1 (Mitogen-activated protein kinase 1) inhibits [this gene product] [Adhesome, Cui2007, HPRD, PhosphoPoint, Wang; PMID 15778365]
- MAPK3 (Mitogen-activated protein kinase 3) activates [this gene product] [HPRD, PhosphoNetworks, PhosphoPoint, Wang; PMID 15778365]
- MUC1 (Mucin-1) activates [this gene product] [SignaLink3; PMID 24055030]
- NFATC4 (Nuclear factor of activated T-cells, cytoplasmic 4) activates [this gene product] [InnateDB, Lit-BM-17, Wang; PMID 17875713]
- PPP2CB (Serine/threonine-protein phosphatase 2A catalytic subunit beta isoform) acts on [this gene product] [DEPOD; PMID 10322434]
- PPP5C (Serine/threonine-protein phosphatase 5) acts on [this gene product] [Kinexus; PMID 12758252]
- PRKCQ (Protein kinase C theta type) activates [this gene product] [KEGG, NCI-PID, Wang; PMID 16210616]
- PRKD1 (Serine/threonine-protein kinase D1) acts on [this gene product] [HPRD, PhosphoPoint; PMID 11948398]
- PRKDC+XRCC6 complex inhibits [this gene product] [SPIKE; PMID 11749722]
- PXN (Paxillin) activates [this gene product] [Adhesome, HPRD; PMID 12853963]
- RALA (Ras-related protein Ral-A) activates [this gene product] [KEGG, NCI-PID, Wang; PMID 15538382]
- RALB (Ras-related protein Ral-B) activates [this gene product] [NCI-PID, Wang; PMID 15538382]
- RND1 (Rho-related GTP-binding protein Rho6) activates [this gene product] [SIGNOR; PMID 17251915]
- ROCK1 (Rho-associated protein kinase 1) activates [this gene product] [SIGNOR; PMID 15068801]
- ROR2 (Tyrosine-protein kinase transmembrane receptor ROR2) activates [this gene product] [SIGNOR, Wang; PMID 18667433]
- SDC2 (Syndecan-2) activates [this gene product] [NCI-PID, Wang; PMID 15936998]
- SHC1 (SHC-transforming protein 1) activates [this gene product] [Adhesome, HPRD, Wang; PMID 15688026]
- Signalling regulators without a cited paper, each activates [this gene product]: ABL1, MAP4K1, PTK2B, XIAP [Cui2007, Wang]; ACVR1B, DYRK1B, FGFR4, MAPK7, MYLK2, PRKAA2 [PhosphoNetworks, Wang]; AKT1, ANGPT1, AXIN1, BDNF, CD40, CD40LG, CSNK1D, DOK1, EDN1, EDNRA, EPOR, ERBB2, ERBB3, GAB1, GADD45B, GDNF, GFRA1, GNA11, GNA14, GNA15, GNAI1, GNAI2, GNAI3, GNAO1, GNAQ, GNAZ, GPC3, GRK6, IL18, IL18R1, IL18RAP, IL1B, IL2, IL2RA, IL2RB, IL2RG, ILK, JAK1, JAK3, KIT, KITLG, LCK, LITAF, LYN, MAGED1, MAP3K11, MET, MINK1, MST1, NCK1, NELFB, NGF, NGFR, NRG1, PGR, PIK3CA, PLK1, PRKAA1, PTPN11, RAC2, RAC3, RAP1B, RAPGEF1, RASA1, RBBP7, S1PR2, SH3RF3, SHC2, SHC3, SORT1, SRC, TAOK2, TEK, TGFB1, TGFBR2, TNF, TNFSF12, TRAF2, TYR, VAV1, ZNF274 [Wang]; DAXX+MAP3K5, MAP2K2 [KEGG-MEDICUS]; HTT, NR2C2, NRAS, PRKCE, RAB8A, RALGDS, RAPGEF3, TERF2IP [KEGG]; MAP2K1 [KEGG, KEGG-MEDICUS, Wang]; MAP2K3 [Cui2007, KEGG, KEGG-MEDICUS, Wang]; RAP1A [KEGG, Wang]
- Signalling regulators without a cited paper, each inhibits [this gene product]: CAT, DUSP14, DUSP2, DUSP5, HSPA1L, HSPA6, HSPA8, PTPN5, PTPN7, PTPRR, TRAF3 [Wang]; CCR7 [KEGG]; HSPA1A, HSPA1B, MECOM [KEGG, Wang]
- Signalling regulators without a cited paper, each acts on [this gene product]: MAP3K6 [HPRD, PhosphoSite, iPTMnet, phosphoELM]
- JUN (Transcription factor Jun) induces transcription of [this gene product] [ExTRI, TRRUST, DoRothEA confidence D; PMID 10037172, 10092525, 10764760, 10954918, 12162804, 12183409, 12441106, 12637567, 15122763, 15225883, 15483136, 15582605, 15950217, 16397260, 16452190, 16611996, 17932215, 18374905, 18457359, 18535250, 18607069, 19010898, 19016586, 19289495, 19324081, 20353950, 20813260, 21216243, 21710359, 21719561, 21739277, 22344299, 22353755, 22802261, 23608488, 23939952, 24123203, 8610116, 9295358, 9427647, 9691914, 9743233, 9746785, 9867853, 9878062]
- FOSB+JUN complex induces transcription of [this gene product] [ExTRI, TRRUST; PMID 10070035, 10075858, 10733585, 10770493, 11204428, 11208715, 11741294, 12586756, 12600818, 12667961, 16397260, 16914544, 18315703, 18825399, 18951930, 19324081, 20051107, 20680410, 22801218, 23271730, 8910314, 9136992, 9384583, 9680328, 9743233]
- FOSB+JUNB complex induces transcription of [this gene product] [ExTRI, TRRUST; PMID 10070035, 10075858, 10733585, 10770493, 11204428, 11208715, 11741294, 12586756, 12600818, 12667961, 16397260, 16914544, 18315703, 18825399, 18951930, 19324081, 20051107, 20680410, 22801218, 23271730, 8910314, 9136992, 9384583, 9680328, 9743233]
- FOSB+JUND complex induces transcription of [this gene product] [ExTRI, TRRUST; PMID 10070035, 10075858, 10733585, 10770493, 11204428, 11208715, 11741294, 12586756, 12600818, 12667961, 16397260, 16914544, 18315703, 18825399, 18951930, 19324081, 20051107, 20680410, 22801218, 23271730, 8910314, 9136992, 9384583, 9680328, 9743233]
- FOSL1+JUN complex induces transcription of [this gene product] [ExTRI, TRRUST; PMID 10070035, 10075858, 10733585, 10770493, 11204428, 11208715, 11741294, 12586756, 12600818, 12667961, 16397260, 16914544, 18315703, 18825399, 18951930, 19324081, 20051107, 20680410, 22801218, 23271730, 8910314, 9136992, 9384583, 9680328, 9743233]
- FOSL1+JUNB complex induces transcription of [this gene product] [ExTRI, TRRUST; PMID 10070035, 10075858, 10733585, 10770493, 11204428, 11208715, 11741294, 12586756, 12600818, 12667961, 16397260, 16914544, 18315703, 18825399, 18951930, 19324081, 20051107, 20680410, 22801218, 23271730, 8910314, 9136992, 9384583, 9680328, 9743233]
- FOSL1+JUND complex induces transcription of [this gene product] [ExTRI, TRRUST; PMID 10070035, 10075858, 10733585, 10770493, 11204428, 11208715, 11741294, 12586756, 12600818, 12667961, 16397260, 16914544, 18315703, 18825399, 18951930, 19324081, 20051107, 20680410, 22801218, 23271730, 8910314, 9136992, 9384583, 9680328, 9743233]
- FOSL2+JUN complex induces transcription of [this gene product] [ExTRI, TRRUST; PMID 10070035, 10075858, 10733585, 10770493, 11204428, 11208715, 11741294, 12586756, 12600818, 12667961, 16397260, 16914544, 18315703, 18825399, 18951930, 19324081, 20051107, 20680410, 22801218, 23271730, 8910314, 9136992, 9384583, 9680328, 9743233]
- FOSL2+JUNB complex induces transcription of [this gene product] [ExTRI, TRRUST; PMID 10070035, 10075858, 10733585, 10770493, 11204428, 11208715, 11741294, 12586756, 12600818, 12667961, 16397260, 16914544, 18315703, 18825399, 18951930, 19324081, 20051107, 20680410, 22801218, 23271730, 8910314, 9136992, 9384583, 9680328, 9743233]
- FOSL2+JUND complex induces transcription of [this gene product] [ExTRI, TRRUST; PMID 10070035, 10075858, 10733585, 10770493, 11204428, 11208715, 11741294, 12586756, 12600818, 12667961, 16397260, 16914544, 18315703, 18825399, 18951930, 19324081, 20051107, 20680410, 22801218, 23271730, 8910314, 9136992, 9384583, 9680328, 9743233]
- FOS+JUN complex induces transcription of [this gene product] [ExTRI, TRRUST; PMID 10070035, 10075858, 10733585, 10770493, 11204428, 11208715, 11741294, 12586756, 12600818, 12667961, 16397260, 16914544, 18315703, 18825399, 18951930, 19324081, 20051107, 20680410, 22801218, 23271730, 8910314, 9136992, 9384583, 9680328, 9743233]
- FOS+JUNB complex induces transcription of [this gene product] [ExTRI, TRRUST; PMID 10070035, 10075858, 10733585, 10770493, 11204428, 11208715, 11741294, 12586756, 12600818, 12667961, 16397260, 16914544, 18315703, 18825399, 18951930, 19324081, 20051107, 20680410, 22801218, 23271730, 8910314, 9136992, 9384583, 9680328, 9743233]
- FOS+JUND complex induces transcription of [this gene product] [ExTRI, TRRUST; PMID 10070035, 10075858, 10733585, 10770493, 11204428, 11208715, 11741294, 12586756, 12600818, 12667961, 16397260, 16914544, 18315703, 18825399, 18951930, 19324081, 20051107, 20680410, 22801218, 23271730, 8910314, 9136992, 9384583, 9680328, 9743233]
- JUN complex induces transcription of [this gene product] [ExTRI, TRRUST; PMID 10070035, 10075858, 10733585, 10770493, 11204428, 11208715, 11741294, 12586756, 12600818, 12667961, 16397260, 16914544, 18315703, 18825399, 18951930, 19324081, 20051107, 20680410, 22801218, 23271730, 8910314, 9136992, 9384583, 9680328, 9743233]
- JUNB complex induces transcription of [this gene product] [ExTRI, TRRUST; PMID 10070035, 10075858, 10733585, 10770493, 11204428, 11208715, 11741294, 12586756, 12600818, 12667961, 16397260, 16914544, 18315703, 18825399, 18951930, 19324081, 20051107, 20680410, 22801218, 23271730, 8910314, 9136992, 9384583, 9680328, 9743233]
- JUNB+JUND complex induces transcription of [this gene product] [ExTRI, TRRUST; PMID 10070035, 10075858, 10733585, 10770493, 11204428, 11208715, 11741294, 12586756, 12600818, 12667961, 16397260, 16914544, 18315703, 18825399, 18951930, 19324081, 20051107, 20680410, 22801218, 23271730, 8910314, 9136992, 9384583, 9680328, 9743233]
- JUND complex induces transcription of [this gene product] [ExTRI, TRRUST; PMID 10070035, 10075858, 10733585, 10770493, 11204428, 11208715, 11741294, 12586756, 12600818, 12667961, 16397260, 16914544, 18315703, 18825399, 18951930, 19324081, 20051107, 20680410, 22801218, 23271730, 8910314, 9136992, 9384583, 9680328, 9743233]
- JUN+JUNB complex induces transcription of [this gene product] [ExTRI, TRRUST; PMID 10070035, 10075858, 10733585, 10770493, 11204428, 11208715, 11741294, 12586756, 12600818, 12667961, 16397260, 16914544, 18315703, 18825399, 18951930, 19324081, 20051107, 20680410, 22801218, 23271730, 8910314, 9136992, 9384583, 9680328, 9743233]
- JUN+JUND complex induces transcription of [this gene product] [ExTRI, TRRUST; PMID 10070035, 10075858, 10733585, 10770493, 11204428, 11208715, 11741294, 12586756, 12600818, 12667961, 16397260, 16914544, 18315703, 18825399, 18951930, 19324081, 20051107, 20680410, 22801218, 23271730, 8910314, 9136992, 9384583, 9680328, 9743233]
- TP53 (Cellular tumor antigen p53) induces transcription of [this gene product] [ExTRI, PAZAR, RegNetwork, TRED, DoRothEA confidence A; PMID 10854211, 15958553, 18374905, 22353755, 22607268, 23376463]
- AR (Androgen receptor) regulates transcription of [this gene product] [HTRIdb; PMID 20610535]
- E2F1 (Transcription factor E2F1) induces transcription of [this gene product] [PAZAR, TRRUST, DoRothEA confidence A; PMID 20800677]
- E2F3 (Transcription factor E2F3) induces transcription of [this gene product] [TRRUST, DoRothEA confidence D; PMID 20800677]
- FOXM1 (Forkhead box protein M1) induces transcription of [this gene product] [ExTRI, GEREDB, NTNU.Curated; PMID 18524773]
- FOXP3 (Forkhead box protein P3) regulates transcription of [this gene product] [HTRIdb; PMID 20554955]
- HSF2 (Heat shock factor protein 2) represses transcription of [this gene product] [ARACNe-GTEx, TRRUST, DoRothEA confidence A; PMID 11557063]
- KLF4 (Krueppel-like factor 4) represses transcription of [this gene product] [ExTRI, NTNU.Curated; PMID 23451207]
- hsa-miR-214 targets the mRNA of [this gene product] [miR2Disease, miRTarBase; PMID 19859982]
- hsa-miR-30a-5p targets the mRNA of [this gene product] [miRTarBase; PMID 35001794]
- hsa-miR-92a-3p targets the mRNA of [this gene product] [miRTarBase; PMID 24705900]
- Small molecules without a cited paper, each acts on [this gene product]: 10113978, 123631, 216239, 444795, 5330286, 5460769, 82146 [CancerDrugsDB]
- BANCR acts on [this gene product] [ncRDeathDB; PMID 25661343]
- Phosphorylation at Ser129 by PRKCD [KEA; PMID 16483929]
- Phosphorylation at Thr183 by MAP2K4 [HPRD, NCI-PID, PhosphoNetworks, PhosphoSite, SIGNOR, phosphoELM; PMID 10385525, 10499589, 10521444, 10748139, 10791986, 10958661, 10962008, 11099046, 11389443, 11489946, 11847100, 12133933, 12354380, 12709432, 12917261, 14523011, 15068801, 16076903, 16282370, 16440308, 17143273, 7600581, 7600582, 7652575, 7992057, 8702918, 8805275, 8910292, 9108083, 9305638, 9448004, 9487126, 9724739, 9733714, 9860979, 9891069]; MAP2K7 [BEL-Large-Corpus, HPRD, KEA, NCI-PID, PhosphoNetworks, PhosphoSite, REACH, SIGNOR, dbPTM, phosphoELM; PMID 11062067, 18669648, 18691976, 12758252, 15755722, 15911620, 17192257, 7839144, 9312068, 95141073, 11389443, 11489946, 11847100, 14523011, 15212693, 16076903, 18362184, 9362518, 19369195, 19690332]; MAP3K4 [KEA; PMID 12758252]; PPP5C [KEA; PMID 12758252]; MAP3K6 [HPRD, PhosphoSite, phosphoELM]; MAP3K5 [HPRD, PhosphoSite, phosphoELM]
- Phosphorylation at Tyr185 by MAP2K4 [HPRD, KEA, NCI-PID, PhosphoNetworks, PhosphoSite, SIGNOR, dbPTM, phosphoELM; PMID 16153436, 18669648, 11062067, 15755722, 15911620, 17192257, 7839144, 9312068, 95141073, 10385525, 10499589, 10521444, 10748139, 10791986, 10958661, 10962008, 11099046, 11389443, 11489946, 11847100, 12133933, 12354380, 12709432, 12917261, 14523011, 15068801, 16076903, 16282370, 16440308, 17143273, 7600581, 7600582, 7652575, 7992057, 8702918, 8805275, 8910292, 9108083, 9305638, 9448004, 9487126, 9724739, 9733714, 9860979, 9891069, 18083107, 19369195, 19534553, 19690332]; MAP2K7 [BEL-Large-Corpus, HPRD, KEA, NCI-PID, PhosphoNetworks, PhosphoSite, REACH, RLIMS-P, SIGNOR, phosphoELM; PMID 11062067, 12758252, 15755722, 15911620, 16153436, 17192257, 7839144, 9312068, 95141073, 10506143, 11389443, 11489946, 11847100, 14523011, 15212693, 16076903, 18362184, 9362518]; RET [HPRD, KEA, PhosphoSite, phosphoELM; PMID 16153436, 18669648, 11062067, 15755722, 15911620, 9312068, 95141073]; MAP3K4 [KEA; PMID 12758252]; PPP5C [KEA; PMID 12758252]; MAP3K6 [HPRD, PhosphoSite, phosphoELM]; MAP3K5 [HPRD, PhosphoSite, phosphoELM]
- Phosphorylation at Thr228 by MAP2K4 [PhosphoSite]
- Phosphorylation at Ser284 by MAP2K4 [PhosphoSite]
- Phosphorylation at Ser377 by MAP2K4 [NCI-PID, PhosphoSite; PMID 10962008, 8702918]
- Binding partners, no direction known: CBL [Adhesome, HINT; PMID 11944898, 16982329]; EGFR [HINT, Lit-BM-17; PMID 24658140, 25402006]; [this gene product] [HINT, NetPath; PMID 16527482, 16759099, 16854050, 17107797, 20194509, 21090814, 25737554, 26988444, 29126898, 33188182, 11432831]; PCNA [SPIKE; PMID 19109974]; PLA2G4B [KEGG]; XRCC5 [SPIKE; PMID 16319174]

Intercellular roles and location: intracellular, receptor
SIGNOR pathways: Acute Myeloid Leukemia; COVID-19 Causal Network; EGFR Signaling; GPCR_HCC; Glucocorticoid receptor Signaling; Macrophage polarization; SAPK/JNK Signaling; SARS-CoV ATTACHMENT AND ENTRY; TNF-alpha Signaling; Toll like receptors; WNT Signaling
NetPath pathways: Advanced glycation end-products (AGE/RAGE); Alpha6 Beta4 Integrin; B cell receptor (BCR); Brain-derived neurotrophic factor (BDNF); Corticotropin-releasing hormone (CRH); Epidermal growth factor receptor (EGFR); Fibroblast growth factor-1 (FGF1); Gastrin; Interleukin-1 (IL-1); Interleukin-2 (IL-2); Interleukin-3 (IL-3); Interleukin-4 (IL-4); Interleukin-6 (IL-6); Kit Receptor; Leptin; Oncostatin-M (OSM); Prolactin; Receptor activator of nuclear factor kappa-B ligand (RANKL); T Cell Receptor (TCR); TNF-related weak inducer of apoptosis (TWEAK); Thymic stromal lymphopoietin (TSLP); Thyroid-stimulating hormone (TSH); Transforming growth factor beta (TGF-beta) receptor; Tumor necrosis factor (TNF) alpha; Wnt
SignaLink pathways: JAK/STAT; Notch; Receptor tyrosine kinase; WNT

Target: MAPK8
Identifier: P45983
Protein name: Mitogen-activated protein kinase 8